L-Arginine (cpd00051) in ModelSEED biochemistry

formula C6H15N4O2, charge 1, mass 175.0; SMILES NC(=[NH2+])NCCC[C@H]([NH3+])C(=O)[O-]; InChIKey ODKSFYDXXFIFQN-BYPYZUCNSA-O

Synonyms: (2S)-2-amino-5-(carbamimidamido)pentanoate; (2S)-2-amino-5-guanidinopentanoate; (2S)-2-ammonio-5-guanidiniopentanoate; (2S)-2-azaniumyl-5-{[azaniumyl(imino)methyl]amino}pentanoate; (S)-2-Amino-5-guanidinovaleric acid; 2-amino-5-guanidinovaleric acid; L-Arg; L-arg

KEGG C00062; MetaCyc ARG; ChEBI 32682; BiGG arg__L

Formed in:
- H2O + NAD + Octopine <=> NADH + Pyruvate + L-Arginine + H+ (rxn00402, EC 1.5.1.11)
- H2O + NADP + D-Nopaline <=> NADPH + 2-Oxoglutarate + L-Arginine + H+ (rxn00403, EC 1.5.1.19)
- L-Argininosuccinate <=> L-Arginine + Fumarate (rxn00802, EC 4.3.2.1)
- H2O + N(omega)-(ADP-D-ribosyl)-L-arginine <=> L-Arginine + ADPribose (rxn01376, EC 3.2.2.19)
- H2O + beta-Alanyl-L-arginine <=> L-Arginine + beta-Alanine (rxn02766, EC 3.4.13.4)
- Ornithine + Streptidine 6-phosphate => L-Arginine + N-Amidino-scyllo-inosamine 4-phosphate (rxn03803)
- H2O [inside] + ATP [inside] + L-Arginine [outside] => ADP [inside] + Phosphate [inside] + L-Arginine [inside] + H+ [inside] (rxn05154, EC 3.6.3.21, 3.A.1.3.-)
- L-Arginine [outside] + H+ [outside] <=> L-Arginine [inside] + H+ [inside] (rxn05303)
- L-Arginine [outside] + Agmatine [inside] <=> L-Arginine [inside] + Agmatine [outside] (rxn08152)
- L-Arginine [outside] + Ornithine [inside] <=> L-Arginine [inside] + Ornithine [outside] (rxn08153)
- L-Arginine [inside] + H+ [outside] <=> L-Arginine [outside] + H+ [inside] (rxn08154)
- L-Arginine [inside] <=> L-Arginine [outside] (rxn08155)
- H2O + NADP + Octopine <=> NADPH + Pyruvate + L-Arginine + H+ (rxn10869)
- L-Arginine [outside] + H+ [third compartment] <=> L-Arginine [inside] + H+ [inside] (rxn12437)
- H2O + D-Nopaline + Acceptor <=> 2-Oxoglutarate + L-Arginine + Donor-H2 (rxn19374, EC 1.5.1.19)
- H2O + Octopine + Acceptor <=> Pyruvate + L-Arginine + Donor-H2 (rxn19376, EC 1.5.1.11)
- NH3 + 2-Oxo-5-guanidinopentanoate + NADH-P-OR-NOP <=> L-Arginine + NAD-P-OR-NOP (rxn21476, EC 1.4.1.-)
- General-Protein-Substrates <=> L-Arginine + Peptides (rxn26044, EC 3.4.11.-)
- L-Arginine [inside] + L-Glutamine [outside] <=> L-Arginine [outside] + L-Glutamine [inside] (rxn27379)
- N(omega)-(L-Arginino)succinate <=> L-Arginine + Fumarate (rxn29990, EC 4.3.2.1)
- L-Arginine [outside] + Ornithine [inside] <=> L-Arginine [inside] + Ornithine [outside] (rxn34520)
- H2O + Peptide-with-N-terminal-Arginine <=> L-Arginine + N-Terminal amino acid (rxn41682, EC 3.4.11.6)
- H2O + Protein-C-terminal-L-Arginine <=> L-Arginine + Peptides-holder (rxn42094, EC 3.4.16.6, 3.4.17.10)
- H2O + Dipeptides-With-C-Terminal-Arg <=> L-Arginine + Amino-Acids-20 (rxn46042)
- H2O + Proteins-with-N-terminal-L-arginine <=> L-Arginine + N-Terminal amino acid (rxn47661)
- H2O + N(2)-(4-aminobutanoyl)-L-arginine <=> L-Arginine + GABA (rxn54695)
- 2 H+ + L-hydroxyarginine + 2 Fe(II)-[cytochrome b5] <=> H2O + L-Arginine + 2 Fe(III)-[cytochrome b5] (rxn55100)
- Ornithine + Canavanine <=> L-Arginine + H+ + Canaline (rxn55257)
- H2O + neurotensin-(1-8) <=> L-Arginine + neurotensin-(1-7) (rxn55490)
- L-Lysine [outside] + L-Arginine [inside] <=> L-Lysine [inside] + L-Arginine [outside] (rxn56999)
- L-Arginine [inside] + L-Leucine [outside] + Na+ [outside] <=> L-Arginine [outside] + L-Leucine [inside] + Na+ [inside] (rxn57000)
- L-Arginine [inside] + L-Glutamine [outside] + Na+ [outside] <=> L-Arginine [outside] + L-Glutamine [inside] + Na+ [inside] (rxn57001)
- L-Arginine [inside] + L-Histidine [outside] + Na+ [outside] <=> L-Arginine [outside] + L-Histidine [inside] + Na+ [inside] (rxn57002)
- L-Arginine [inside] + L-Methionine [outside] + Na+ [outside] <=> L-Arginine [outside] + L-Methionine [inside] + Na+ [inside] (rxn57003)
- L-Arginine [inside] + L-Cysteine [outside] + Na+ [outside] <=> L-Arginine [outside] + L-Cysteine [inside] + Na+ [inside] (rxn57004)
- H2O + L-Asp(4-L-Arg) <=> L-Aspartate + L-Arginine (rxn59543)
Consumed in:
- H2O + L-Arginine => Ornithine + Urea (rxn00394, EC 3.5.3.1)
- H2O + L-Arginine => NH3 + Citrulline (rxn00395, EC 3.5.3.6)
- ATP + L-Arginine <=> ADP + H+ + Phosphoarginine (rxn00396, EC 2.7.3.3)
- NAD + L-Arginine <=> H+ + Nicotinamide + N(omega)-(ADP-D-ribosyl)-L-arginine (rxn00397, EC 2.4.2.31)
- H2O + O2 + L-Arginine <=> NH3 + H2O2 + 2-Oxoarginine (rxn00398, EC 1.4.3.-, 1.4.3.2)
- NADPH + 3 O2 + 2 L-Arginine => 2 H2O + NADP + H+ + 2 Citrulline + 2 NO (rxn00399, EC 1.14.13.39)
- NADPH + O2 + L-Arginine + H+ => H2O + NADP + N-(omega)-Hydroxyarginine (rxn00400, EC 1.14.13.39)
- O2 + L-Arginine => H2O + CO2 + 4-Guanidinobutanamide (rxn00401, EC 1.13.12.1)
- Glycine + L-Arginine <=> Ornithine + Glycocyamine (rxn00404, EC 2.1.4.1)
- L-Arginine + H+ => CO2 + Agmatine (rxn00405, EC 4.1.1.19)
- L-Arginine <=> D-Arginine (rxn00406, EC 5.1.1.9)
- ATP + L-Arginine + L-Tyrosine => PPi + AMP + H+ + Kyotorphin (rxn00528, EC 6.3.2.24)
- L-Arginine + Succinyl-CoA => CoA + H+ + N2-Succinyl-L-arginine (rxn00601, EC 2.3.1.109)
- ATP + L-Arginine + beta-Alanine <=> PPi + AMP + H+ + beta-Alanyl-L-arginine (rxn00661, EC 6.3.2.11)
- L-Arginine + GABA <=> Ornithine + 4-Guanidinobutanoate (rxn01461, EC 2.1.4.1)
- L-Arginine + D-Serine => Ornithine + D-Lombricine (rxn02047)
- L-Arginine + 1-Amino-1-deoxy-scyllo-inositol 4-phosphate <=> Ornithine + N-Amidino-scyllo-inosamine 4-phosphate (rxn02488, EC 2.1.4.2)
- L-Arginine + Glyceraldehyde3-phosphate => Phosphate + H+ + L-N2-(2-Carboxyethyl)arginine (rxn03762, EC 2.5.1.66)
- L-Arginine + N1-Amidinostreptamine 6-phosphate <=> Ornithine + H+ + Streptidine 6-phosphate (rxn03836)
- 0.4928 L-Glutamate + 0.7723 Glycine + 0.5051 L-Alanine + 0.6114 L-Lysine + 0.2801 L-Aspartate + 0.3653 L-Arginine + 0.4928 L-Glutamine + 0.4091 L-Serine + 0.2145 L-Methionine + 0.1028 L-Tryptophan + 0.3329 L-Phenylalanine + 0.2097 L-Tyrosine + 0.1073 L-Cysteine + 0.6555 L-Leucine + 0.1546 L-Histidine + 0.3041 L-Proline + 0.2801 L-Asparagine + 0.5807 L-Valine + 0.3526 L-Threonine + 0.5107 L-Isoleucine <=> Protein (rxn05296)
- NADPH + O2 + L-Arginine => NADP + 3 H+ + Citrulline + NO (rxn05859, EC 1.14.13.39)
- ATP + L-Arginine + tRNA(Arg) <=> PPi + AMP + H+ + L-Arginyl-tRNA (rxn06432, EC 6.1.1.19)
- H2O + L-Arginine => Agmatine + H2CO3 (rxn11113)
- 430.6 ATP + 3.6 L-Glutamate + 9.2 Glycine + 8.6 L-Alanine + 7.2 L-Lysine + 3.1 L-Aspartate + 4.1 L-Arginine + 6.4 L-Glutamine + 5.1 L-Serine + 2.5 L-Methionine + 1.7 L-Tryptophan + 3.8 L-Phenylalanine + 2.7 L-Tyrosine + 3.4 L-Cysteine + 8.7 L-Leucine + 1.5 L-Histidine + 3.5 L-Proline + 5.9 L-Asparagine + 7.2 L-Valine + 5.6 L-Threonine + 6.1 L-Isoleucine <=> 430.6 ADP + 430.6 Phosphate + 100 PROT (rxn11295)
- Pyruvate + L-Arginine <=> L-Alanine + 2-Oxo-5-guanidinopentanoate (rxn11731, EC 2.6.1.84)
- Pyruvate + L-Arginine <=> L-Alanine + 2-Oxoarginine (rxn12670)
- 3 NADPH + 4 O2 + 2 L-Arginine + H+ => 4 H2O + 3 NADP + 2 Citrulline + 2 NO (rxn14058, EC 1.14.13.39)
- L-Arginine + Taurine <=> Ornithine + Taurocyamine (rxn14301, EC 2.1.4.1)
- O2 + 2-Oxoglutarate + L-Arginine => CO2 + Succinate + beta-Hydroxyarginine (rxn16204, EC 1.14.11.41)
- ATP + L-Arginine + [L-Asp(4-L-Arg)]n-L-Asp <=> ADP + Phosphate + H+ + [L-Asp(4-L-Arg)]n+1 (rxn16436, EC 6.3.2.30)
- O2 + 2-Oxoglutarate + L-Arginine => H2O + CO2 + Succinate + H+ + 1-Pyrroline-5-carboxylate + Guanidine (rxn16627, EC 1.14.11.34, 1.14.20.7)
- L-Arginine + NAD-P-OR-NOP <=> Nicotinamide + CPD-557 (rxn17621, EC 2.4.2.31)
- ATP + L-Arginine + Cyanophycin-aspartate <=> ADP + Phosphate + Cyanophycin (rxn19007, EC 6.3.2.30)
- ATP + L-Arginine + ARG-tRNAs <=> PPi + AMP + H+ + Charged-ARG-tRNAs (rxn19182, EC 6.1.1.19)
- L-Glutamate + L-Lysine + L-Arginine + 2 L-Serine + L-Tyrosine + 2 L-Threonine + L-2,4-Diaminobutyrate + 2 N5-formyl-N5-hydroxy-L-ornithine <=> 12 H2O + ferribactin (rxn21417)
- 3 O2 + 3 2-Oxoglutarate + L-Arginine + 3 H+ => 3 H2O + 7 CO2 + Succinate + 1-Pyrroline-5-carboxylate + 2 Ethylene + Guanidine (rxn22979)
- O2 + 2-Oxoglutarate + L-Arginine => CO2 + Succinate + L-hydroxyarginine (rxn22981)
- L-Lysine + L-Arginine <=> Ornithine + Homoarginine (rxn23362)
- 2-Oxoglutarate + L-Arginine <=> L-Glutamate + 2-Oxo-5-guanidinopentanoate (rxn24308)
- H2O + O2 + L-Arginine => NH3 + H2O2 + 2-Oxo-5-guanidinopentanoate (rxn27715, EC 1.4.3.2, 1.4.3.25)
- L-Arginine + PC00005 <=> CPLX0-228 (rxn28624)
- L-Arginine + CPLX0-7669 <=> CPLX0-7671 (rxn28706)
- H2O + L-Arginine => Urea + Ornithine (rxn30090)
- 0.378 L-Glutamate + 0.74 Glycine + 0.624 L-Alanine + 0.38 L-Lysine + 0.417 L-Aspartate + 0.319 L-Arginine + 0.529 L-Serine + 0.372 L-Methionine + 0.272 L-Tryptophan + 0.336 L-Phenylalanine + 0.307 L-Tyrosine + 0.423 L-Leucine + 0.358 L-Histidine + 0.483 L-Proline + 0.474 L-Valine + 0.467 L-Threonine + 0.423 L-Isoleucine + 0.231 L-Cystine <=> Amino acid (rxn31586)
- 1.527 L-Glutamate + 0.044 Glycine + 1.153 L-Alanine + 5.7e-05 L-Lysine + 0.414 L-Aspartate + 0.096 L-Arginine + 0.612 L-Serine + 0.123 L-Methionine + 0.004 L-Tryptophan + 0.313 L-Phenylalanine + 0.244 L-Tyrosine + 1.509 L-Leucine + 0.091 L-Histidine + 0.762 L-Proline + 0.249 L-Valine + 0.175 L-Threonine + 0.464 L-Isoleucine + 0.031 L-Cystine <=> Protein (rxn31601)
- L-Arginine <=> L-Arginine_biomass (rxn34286)
- 2 NADPH + 2 O2 + 2 L-Arginine + 2 H+ => 2 H2O + 2 NADP + 2 L-hydroxyarginine (rxn37733)
- ATP + L-Arginine + beta-Alanine <=> ADP + Phosphate + H+ + beta-Alanyl-L-arginine (rxn39276)
- L-Arginine + 1D-1-Guanidino-3-amino-1,3-dideoxy-scyllo-inositol 6-phosphate <=> Ornithine + Streptidine 6-phosphate (rxn39506)
- O2 + 2-Oxoglutarate + L-Arginine => CO2 + Succinate + L-Hydroxyarginine (rxn39994)
- 3 NADH + 4 O2 + 2 L-Arginine + H+ => 4 H2O + 3 NAD + 2 Citrulline + 2 NO (rxn40007)
- NADH + O2 + L-Arginine + H+ => H2O + NAD + N-(omega)-Hydroxyarginine (rxn40008)
- 4 O2 + 2 L-Arginine + 4 H+ + 3 Reduced-flavodoxins <=> 4 H2O + 2 Citrulline + 2 NO + 3 Oxidized-flavodoxins (rxn40643, EC 1.14.14.47)
- ATP + L-Arginine + ARG-tRNAs <=> PPi + AMP (rxn41927, EC 6.1.1.19)
- 11 ATP + L-Glutamate + L-Lysine + L-Arginine + 2 L-Serine + L-Tyrosine + 2 L-Threonine + L-2,4-Diaminobutyrate + 2 N5-formyl-N5-hydroxy-L-ornithine => H2O + 11 PPi + 11 AMP + 11 H+ + ferribactin (rxn42091)
- ATP + L-Arginine + 2-amino-4-hydroxy-5-phosphonopentanoate <=> ADP + Phosphate + H+ + L-arginyl-4-hydroxy-5-phosphonopentanoate (rxn42168)
- NAD + L-Arginine <=> NADH + H+ + 4,5-dehydro-L-arginine (rxn43899)
- ATP + L-Arginine + 2-amino-5-phosphono-3-pentenoate <=> ADP + Phosphate + H+ + Rhizocticin A (rxn45184)
- L-Arginine <=> (3S)-5-{[amino(iminio)methyl]amino}-3-ammoniopentanoate (rxn46285, EC 5.4.3.-)
- 2 O2 + 2 L-Arginine + 4 H+ + 2 Reduced-flavodoxins <=> 2 H2O + 2 L-hydroxyarginine + 2 Oxidized-flavodoxins (rxn46336)
- ATP + L-Arginine + cyanophycin primer-L-aspartate <=> ADP + Phosphate + Cyanophycin (rxn46344, EC 6.3.2.30)
- 2 ATP + S-Adenosyl-L-methionine + L-Arginine + 1-Pyrroline-5-carboxylate => H2O + 2 PPi + 2 AMP + S-Adenosyl-homocysteine + 2 H+ + 2-[3-(2-methyl-1-oxopyrrolo[1,2-a]pyrazin-3-yl)propyl]guanidine (rxn46402)
- ATP + L-Arginine + Amino-Acids-20 <=> ADP + Phosphate + H+ + CPD-17546 (rxn46505, EC 6.3.2.48)
- H2O + L-Arginine + NAD-P-OR-NOP <=> NH3 + H+ + 2-Oxo-5-guanidinopentanoate + NADH-P-OR-NOP (rxn47494, EC 1.4.1.25)
- L-Arginine + Deaminated-Amine-Donors <=> H+ + 2-Oxo-5-guanidinopentanoate + Aminated-Amine-Donors (rxn47729)
- ATP + L-Arginine + H+ => PPi + (L-arginyl)adenylate (rxn48081)
- H2O + 5 ATP + L-Arginine + L-Serine + 3 L-4-Hydroxyphenylglycine => 5 PPi + 5 AMP + 6 H+ + L-4-hydroxyphenylglycine-L-arginyl-D-4-hydroxyphenylglycine-L-seryl-L 4-hydroxyphenylglycine (rxn48266)
- ATP + L-Arginine + ACP <=> PPi + AMP + L-arginyl-arginyl-carrier-proteins (rxn48395, EC 6.2.1.aj)
- ATP + L-Arginine + [L-4-(L-arginin-2-N-yl)aspartate](n)-L-aspartate <=> ADP + Phosphate + H+ + [L-4-(L-arginin-2-N-yl)aspartate](n+1) (rxn49577)
- NADPH + O2 + L-Arginine + H+ => H2O + NADP + L-hydroxyarginine (rxn49634)
- NADH + O2 + L-Arginine + H+ => H2O + NAD + L-hydroxyarginine (rxn50253)
- ATP + L-Arginine + L-Amino acid <=> ADP + Phosphate + H+ + CPD-17546 (rxn51901)
- H2O + NAD + L-Arginine <=> NADH + NH3 + H+ + 2-Oxo-5-guanidinopentanoate (rxn52479)
- H2O + NADP + L-Arginine <=> NADPH + NH3 + H+ + 2-Oxo-5-guanidinopentanoate (rxn52480)
- 4 O2 + 2 L-Arginine + 3 Reduced flavodoxin <=> 4 H2O + 5 H+ + 2 Citrulline + 2 NO + 3 Oxidized flavodoxin (rxn53300)
- O2 + L-Arginine + Reduced flavodoxin <=> H2O + H+ + Oxidized flavodoxin + L-hydroxyarginine (rxn53301)
- H2O + L-Arginine + a plastoquinone <=> NH3 + 2-Oxo-5-guanidinopentanoate + a plastoquinol (rxn53403)
- S-Adenosyl-L-methionine + L-Arginine <=> S-Adenosyl-homocysteine + H+ + Ngamma-Monomethyl-L-arginine (rxn54726)
- ATP + L-Arginine + holo-[peptidyl-carrier protein] <=> PPi + AMP + L-arginyl-[peptidyl-carrier protein] (rxn55267)
- NADPH + 2 O2 + L-Arginine + L-cysteinyl-[NO transferase protein] <=> 2 H2O + NADP + Citrulline + S-nitroso-L-cysteinyl-[NO transferase protein] (rxn56250)
- L-Arginine + (4E,6E,9S,10E)-12-guanidino-9-hydroxy-10-methyl-3-oxododeca-4,6,10-trienoyl-[CyrF PKS] <=> Ornithine + Polyketide-ACP-Proteins + desulfo-7-deoxycylindrospermopsin (rxn57767)
- 2 H2O + L-Arginine + 2 H+ => CO2 + 2 NH3 + Ornithine (rxn57938)
- 11 ATP + L-Glutamate + L-Lysine + L-Arginine + 2 L-Serine + L-Tyrosine + 2 L-Threonine + Myristoyl-CoA + L-2,4-Diaminobutyrate + 2 N5-formyl-N5-hydroxy-L-ornithine => H2O + CoA + 11 PPi + 11 AMP + 12 H+ + myristoylated pyoverdine intermediate (rxn58261)